G00148 (cpd29780) in ModelSEED biochemistry

Formed in:
- Dolichyl phosphate D-mannose + G00147 <=> Dolichyl phosphate + G00148 (rxn34312)
Consumed in:
- Dolichyl phosphate D-mannose + G00148 <=> Dolichyl phosphate + G00149 (rxn31284, EC 2.4.1.-)